MNXR180993: NAD(P)H:quinone oxidoreductase2 (misleading)

Reaction: beta-nicotinamide D-riboside + ubiquinol-10 = ubiquinone-10 + H(+) + 1-(beta-D-ribofuranosyl)-1,4-dihydronicotinamide
Mass and charge balanced.
EC numbers: 1.10.99.2 (Transferred entry: 1.10.5.1)

The same reaction in each source database:
- ModelSEED rxn35614 (NAD(P)H:quinone oxidoreductase2 (misleading); 1-(beta-D-ribofuranosyl)-1,4-dihydronicotinamide:quinone oxidoreductase; 1.10.99.2-RXN.c.metaexp.CPD-9958_UBIQUINONE-10; N-ribosyldihydronicotinamide dehydrogenase (quinone); NAD(P)H:quinone oxidoreductase-2 (misleading); NQO2; NRH:quinone oxidoreductase 2; QR2; quinone reductase 2; ribosyldihydronicotinamide dehydrogenase (quinone)): H+ + Ubidecarenone + Reduced nicotinamide riboside = N-Ribosylnicotinamide + ubiquinol(10)
